glutamate removal from folates

Organisms with evidence: Glycine max, Homo sapiens, Neurospora crassa, Rattus norvegicus, Arabidopsis thaliana
Source: PlantCyc 17.0

Steps:
1. a tetrahydrofolate + n-1 H2O => 5,6,7,8-tetrahydrofolate + n-1 L-glutamate (EC 3.4.19.9; RXN-3741)
   enzyme: gamma-glutamyl hydrolase [Arabidopsis thaliana], encoded by AT1G78660; located in vacuole; evidence: PMID 15961386. Note: Arabidopsis contains three genes coding for γ-folylpolyglutamate hydrolase that are tandemly arranged on chromosome 1. The cDNA encoding γ-folylpolyglutamate hydrolase (GGH1) has been identified and characterized in Arabidopsis thaliana. GGH1 (AT1G78660) acts as an endopeptidase that cleaves pentaglutamates forming mainly di- and triglutamates and is also active towards p-aminobenzoyl pentaglutamates. The enzyme is discussed to complement another γ-folylpolyglutamate hydrolase, i.e. GGH2 which acts preferably on diglutamates to form monoglutamates. The molecular function was confirmed by recombinant expression of the protein in E. coli.
   enzyme: folylpolyglutamate γ-glutamyl hydrolase [Glycine max], encoded by GGH; evidence: PMID 8912628. Note: The gene encoding γ-glutamyl hydrolase from Glycine max (soybean plant) was found by homology to the rat sequence. The gene is expressed only in young plants (less than two weeks old), and the protein is found throughout the plant in all actively growing tissue. The role of this enzyme in the plant has not been investigated. Preliminary sequence analysis suggests that the gene encodes a hydrophobic signal peptide.
   enzyme: folylpolyglutamate gamma-glutamyl hydrolase [Arabidopsis thaliana], gene not recorded; located in vacuole; evidence: PMID 15961386. Note: Arabidopsis contains three genes coding for γ-folylpolyglutamate hydrolase that are tandemly arranged on chromosome 1. The cDNA encoding γ-folylpolyglutamate hydrolase (GGH2) has been identified and characterized in Arabidopsis thaliana. GGH2 (AT1G78680) acts as an endopeptidase that cleaves pentaglutamates forming mainly monoglutamates and is also active towards p-aminobenzoyl pentaglutamates. The enzyme is discussed to complement another γ-folylpolyglutamate hydrolase, i.e. GGH1 which provides preferably di- and triglutamates which are substrates for GGH2. The molecular function was confirmed by recombinant expression of the protein in E. coli.

Genes (2): AT1G78660, GGH

Identifier: PWY-2161B
Pathway class: Folate Biosynthesis
Expected taxonomic range: Eukaryota
References: PMID 11145267, 11501996, 405403, 6547136, 2174100

Summary:
General Background Folates are required in a variety of reactions (known as one-carbon metabolism) in both bacterial and mammalian tissues, where they act as carriers of one-carbon units in various oxidation states. These one-carbon units are utilized in the biosynthesis of various cellular components, including glycine, methionine, formylmethionine, thymidylate, pantothenate and purine nucleotides. During folate biosynthesis the enzyme EC 6.3.2.12, dihydrofolate synthase, adds an L-glutamate residue to 7,8-dihydropteroate, resulting in 7,8-dihydrofolate monoglutamate, also known as H2PteGlu1. This molecule in turn is reduced by dihydrofolate reductase to tetrahydropteroyl mono-L-glutamate (tetrahydrofolate, H4PteGlu1, or THF) (see superpathway of tetrahydrofolate biosynthesis and salvage). THF can then be converted to several other folate molecules [PMID 11501996] (see folate transformations I). However, most folate molecules are further modified in cells by successive additions of L-glutamate residues, forming folate polyglutamates (or folylpoly-γ-glutamates) (see folate polyglutamylation). Most of the glutamate residues are added by γ-carboxy-linked polyglutamylation via an amide linkage to the γ-carboxylate group of the folate or folate derivative. Since these isopeptide bonds are different from the more common α-carboxyl-linked amide bonds, they are not hydrolyzed by most peptidases or proteases. About This Pathway As vertebrates are not able to synthesize folate in vivo, they are absolutely dependent on nutritional sources, making folate a vitamin. Food folates exist mainly as the polyglutamylated forms N5-methyl-tetrahydrofolate (N5-methyl-H4PteGlun) and N10-formyl-tetrahydrofolate (N10-formyl-H4PteGlun) [PMID 405403]. In animals, during the absorption of food folates, which are usually polyglutamylated, the folate derivatives are hydrolyzed to a mono-glutamate level prior to transport by the enzyme EC 3.4.19.9, γ-glutamyl hydrolase. The monoglutamylated forms are then metabolized within the enterocyte into N5-methyl-tetrahydropteroyl mono-L-glutamate. This monoglutamyl folate coenzyme is the plasma form of the vitamin [PMID 13906633, 2736319], and is transported to peripheral tissues where it is demethylated by the vitamin B12-dependent EC 2.1.1.13, methionine synthase, to monoglutamyl tetrahydrofolate (H4PteGlu1). γ-Glutamyl hydrolases were characterized from multiple sources, and exhibit either endo- or exopeptidase activity, depending on the organism and tissue of origin [PMID 6547136]. In mammals they are often lysosomal with an acidic pH optimum [PMID 2174100]. The enzyme is often sulfhydryl and zinc dependent [PMID 2867095, 2341911], may be heavily glycosylated [PMID 1150668, 8343522], and has molecular mass between 50 and 150 kDa.
